Zbtb32 (zinc finger and BTB domain containing 32)
Mus musculus, TRRUST v2

Content: regulatory links found by sentence-based text mining and checked by hand

Targets, direction not stated (1):
- Ciita (class II transactivator): PMID 22851713
